EC 4.2.1.123: tetrahymanol synthase (BRENDA)
Reaction: tetrahymanol = squalene + H2O
Class: Lyases > Carbon-oxygen lyases > Hydro-lyases
Synonyms: squalene-tetrahymanol cyclase, STC, TPC1_17222
KEGG pathways: Biosynthesis of secondary metabolites; Sesquiterpenoid and triterpenoid biosynthesis
MetaCyc pathways: hopanoid biosynthesis (bacteria)

Protein:
- Tetrahymena thermophila, Tetrahymena thermophila B4-1868 (ATCC 30382), Tetrahymena pyriformis, no activity in Alicyclobacillus acidocaldarius, no activity in Bradyrhizobium japonicum, no activity in Methylococcus capsulatus, no activity in Rhodopseudomonas palustris, Alvinella pompejana, Paramecium tetraurelia, Paratrimastix pyriformis, Piromyces sp., Sawyeria marylandensis, Stygiella incarcerata [Saar 1991, Giner 2005, Siedenburg 2011, Takishita 2012]
- A0A146K6G2; Trepomonas sp. PC1 [Xu 2016]

Reaction and mechanism:
- tetrahymanol = squalene + H2O (overall mechanism of the polycyclization reaction of SHCs and structures of squalene cyclization products, overview); Tetrahymena thermophila [Siedenburg 2011]

Natural substrates and products:
- squalene + H2O -> tetrahymanol; Tetrahymena thermophila, Tetrahymena pyriformis, Paramecium tetraurelia, Piromyces sp., Alvinella pompejana, Paratrimastix pyriformis, Stygiella incarcerata, Sawyeria marylandensis, Trepomonas sp. PC1 [Siedenburg 2011, Takishita 2012, Xu 2016]

Substrates and products:
- 2 squalene + 2 H2O -> tetrahymanol + diplopterol (product: diplopterol amounts to less than 2% of the total products formed by enzymatic conversion); Tetrahymena thermophila, Tetrahymena thermophila B4-1868 (ATCC 30382) [Saar 1991]
- dihydrosqualene + H2O -> euph-7-ene; Tetrahymena pyriformis [Giner 2005]
- squalene + H2O -> tetrahymanol; Tetrahymena pyriformis [Giner 2005]

Inhibitors (-):
- the cyclase is not influenced by EDTA concentrations up to 0.1 M, and lodoacetate is not inhibitory at 1 and 5 mM; Tetrahymena thermophila [Saar 1991]
- 2,3-iminosqualene (effective inhibitor, complete inhibition at 1 mM); Tetrahymena thermophila [Saar 1991]
- 4,4,10beta-trimethyltransdecal-3beta-ol (25% inhibition at 40 mM); Tetrahymena thermophila [Saar 1991]
- 4-chloromercuribenzenesulfonic acid (86% inhibition at 5 mM); Tetrahymena thermophila [Saar 1991]
- diethyldicarbonate (complete inhibition at 5 mM); Tetrahymena thermophila [Saar 1991]
- Digitonin (solubilization of the cyclase in 8 mg/ml digitonin inactivates the enzyme, its activity can be recovered by complementation of the assay buffer with octylthioglucoside above its critical micellar concentration); Tetrahymena thermophila [Saar 1991]
- Emulgene 911 (solubilization of the cyclase in 1 mg/ml Emulgene 911 inactivates the enzyme); Tetrahymena thermophila [Saar 1991]
- N,N-Dimethyldodecylamine-N-oxide (effective inhibitor, complete inhibition at 1 mM); Tetrahymena thermophila [Saar 1991]
- Ro 43-8522 (effective inhibitor, complete inhibition at 1 mM); Tetrahymena thermophila [Saar 1991]
- Triton X-100 (strong inactivator); Tetrahymena thermophila [Saar 1991]
- Tween 80 (solubilization of the cyclase in 30 mg/ml Tween 80 inactivates the enzyme, its activity can be recovered by complementation of the assay buffer with octylthioglucoside above its critical micellar concentration); Tetrahymena thermophila [Saar 1991]

IC50:
- 0.00003 mM for 2,3-iminosqualene (pH 7.0, 30°C); Tetrahymena thermophila [Saar 1991]
- 0.00004 mM for Ro 43-8522 (pH 7.0, 30°C); Tetrahymena thermophila [Saar 1991]
- 0.00005 mM for N,N-Dimethyldodecylamine-N-oxide (pH 7.0, 30°C); Tetrahymena thermophila [Saar 1991]

KM:
- 0.018 mM for squalene (pH 7.0, 30°C); Tetrahymena thermophila [Siedenburg 2011]

Specific activity:
- 105 µmol/min/mg (enzyme from homogenate, pH 7.0, 30°C); Tetrahymena thermophila [Saar 1991]
- 31280 µmol/min/mg (enzyme after 297fold purification, pH 7.0, 30°C); Tetrahymena thermophila [Saar 1991]

Function:
- tetrahymanol, a triterpenoid that does not require molecular oxygen for its biosynthesis, likely functions as a surrogate of sterol in eukaryotes inhabiting oxygen-poor environments; Tetrahymena pyriformis, Paramecium tetraurelia, Piromyces sp., Alvinella pompejana, Paratrimastix pyriformis, Stygiella incarcerata, Sawyeria marylandensis [Takishita 2012]
- evolution (genes encoding the tetrahymanol synthesizing enzyme squalene-tetrahymanol cyclase are found from several phylogenetically diverged eukaryotes that live in oxygen-poor environments and appear to have been laterally transferred among such eukaryotes, overview); Tetrahymena pyriformis, Paramecium tetraurelia, Piromyces sp., Alvinella pompejana, Paratrimastix pyriformis, Stygiella incarcerata, Sawyeria marylandensis [Takishita 2012]
- evolution (phylogenetic evidence reveals that the last common ancestor of diplomonads was dependent on a host and that Trepomonas has adapted secondarily to a free-living lifestyle. Free-living taxa are nested within parasites reveals more examples of secondarily free-living eukaryotes, transcriptome study of Trepomonas sp. PC1, a diplomonad isolated from marine sediment. Phylogenetic analyses show that most of the differences in metabolic capacity between free-living Trepomonas and the parasitic diplomonads are due to recent acquisitions of bacterial genes via gene transfer. The transcriptome includes a gene encoding squalene-tetrahymanol cyclase. This enzyme synthesizes the sterol substitute tetrahymanol in the absence of oxygen, potentially allowing Trepomonas to thrive under anaerobic conditions as a free-living bacterivore, without depending on sterols from other eukaryotes); Trepomonas sp. PC1 [Xu 2016]
- metabolism (the enzyme converts squalene to tetrahymanol, EC 4.2.1.123, and to hopanol, EC 4.2.1.129, pathway overview); Tetrahymena thermophila [Siedenburg 2011]
- physiological function (the enzyme synthesizes the sterol substitute tetrahymanol in the absence of oxygen, potentially allowing Trepomonas to thrive under anaerobic conditions as a free-living bacterivore, without depending on sterols from other eukaryotes. Several microbial eukaryotes that live under anoxic conditions employ the sterol substitute tetrahymanol, which can be synthesized without molecular oxygen. The Trepomonas transcriptome includes a homologue of STC, the enzyme required to synthesize tetrahymanol); Trepomonas sp. PC1 [Xu 2016]

Localisation:
- membrane; Tetrahymena thermophila [Saar 1991]

Subunits:
- x * 72000, SDS-PAGE; Tetrahymena thermophila [Siedenburg 2011]

Molecular weight:
- 72000 Da (SDS-PAGE); Tetrahymena thermophila [Saar 1991]
- 72000 Da (x * 72000, SDS-PAGE); Tetrahymena thermophila [Siedenburg 2011]

pH optimum:
- 7; Tetrahymena thermophila [Saar 1991, Siedenburg 2011]

Temperature optimum:
- 30 °C; Tetrahymena thermophila [Saar 1991, Siedenburg 2011]

pH stability:
- 4-8.5 (the enzyme is not active beyond the pH limits of pH 4.5 and 8.0); Tetrahymena thermophila [Saar 1991]

Thermal stability:
- 50 °C (the enzyme is not active at 50°C); Tetrahymena thermophila [Saar 1991]

Storage:
- -80°C, whole cells and particulate material, 6 months, no loss of activity; Tetrahymena thermophila [Saar 1991]
- 6°C, octylthioglucoside-solubilized enzyme, one week, almost complete loss of activity; Tetrahymena thermophila [Saar 1991]

Organic solvents:
- CHAPS (CHAPS effectively solubilizes the enzyme and maintains its activity); Tetrahymena thermophila [Saar 1991]

Cloning:
- gene TPC1_17222, sequence comparisons and phylogenetic analysis, transcriptome analysis; Trepomonas sp. PC1 [Xu 2016]
- phylogenetic analysis; Tetrahymena pyriformis, Paramecium tetraurelia, Piromyces sp., Alvinella pompejana, Paratrimastix pyriformis, Stygiella incarcerata, Sawyeria marylandensis [Takishita 2012]

Purification:
- DEAE-trisacryl column chromatography, hydroxyapatite column chromatography, and Mono Q column chromatography; Tetrahymena thermophila [Saar 1991]

Application:
- diagnostics (tetrahymanol is a polycyclic triterpenoid lipid in the Tetrahymena ciliates. The diagenetic product, gammacerane, is often used as a biomarker for water column stratification in ancient ecosystems); Trepomonas sp. PC1 [Xu 2016]

Names used:
- squalene-tetrahymanol cyclase; Tetrahymena thermophila, Tetrahymena pyriformis, Paramecium tetraurelia, Piromyces sp., Alvinella pompejana, Paratrimastix pyriformis, Stygiella incarcerata, Sawyeria marylandensis, Trepomonas sp. PC1 [Saar 1991, Giner 2005, Siedenburg 2011, Takishita 2012, Xu 2016]
- STC; Tetrahymena pyriformis, Paramecium tetraurelia, Piromyces sp., Alvinella pompejana, Paratrimastix pyriformis, Stygiella incarcerata, Sawyeria marylandensis, Trepomonas sp. PC1 [Takishita 2012, Xu 2016]
- TPC1_17222; Trepomonas sp. PC1 [Xu 2016]

References:
[Saar 1991] Saar, J.; Kader, J.; Poralla, K.; Ourisson, G. Purification and some properties of the squalene-tetrahymanol cyclase from Tetrahymena thermophila (1991), Biochim. Biophys. Acta, 1075, 93-101.
[Giner 2005] Giner, J.; Rocchetti, S.; Neunlist, S.; Rohmer, M.; Arigoni, D. Detection of 1,2-hydride shifts in the formation of euph-7-ene by the squalene-tetrahymanol cyclase of Tetrahymena pyriformis (2005), Chem. Commun. (Camb. ), 2005, 3089-3091.
[Siedenburg 2011] Siedenburg, G.; Jendrossek, D. Squalene-hopene cyclases (2011), Appl. Environ. Microbiol., 77, 3905-3915.
[Takishita 2012] Takishita, K.; Chikaraishi, Y.; Leger, M.M.; Kim, E.; Yabuki, A.; Ohkouchi, N.; Roger, A.J. Lateral transfer of tetrahymanol-synthesizing genes has allowed multiple diverse eukaryote lineages to independently adapt to environments without oxygen (2012), Biol. Direct, 7, 0000.
[Xu 2016] Xu, F.; Jerlstroem-Hultqvist, J.; Kolisko, M.; Simpson, A.; Roger, A.; Svaerd, S.; Andersson, J. On the reversibility of parasitism adaptation to a free-living lifestyle via gene acquisitions in the diplomonad Trepomonas sp. PC1 (2016), BMC Biol., 14, 62 .